A compound

Properties:
- Formula: C34H47NO10
- Exact mass: 629.3200
- Mol weight: 629.74

Classification:
- Phytochemical compounds > Alkaloids > Alkaloids derived by amination reactions > Terpenoid alkaloids

This compound is Indaconitine.
KEGG compound C08691

Cross-references:
- CAS: 4491-19-4
- PubChem: 10884
- KNApSAcK: C00001647
- NIKKAJI: J8.743B
